Adenosine Diphosphate
Homo sapiens, Comparative Toxicogenomics Database, MeSH D000244

Adenosine Diphosphate results in increased secretion of protein:
- FGA, FGG, PDGFB, THBS1 (PMID 17303692)
- PF4, PPBP (PMID 19428933)

Adenosine Diphosphate results in increased phosphorylation of protein:
- MAPK1, MAPK3 (PMID 15034929)
- EPHA4 (PMID 22273509)
- VASP (PMID 25329809)

Adenosine Diphosphate results in decreased secretion of protein:
- ALB, FGB (PMID 17303692)

Adenosine Diphosphate results in increased expression of protein:
- CD40LG (PMID 11297035)
- SELP (PMID 23249183)

Adenosine Diphosphate binds to protein:
- ABCC1 (PMID 18336795)

Adenosine Diphosphate binds to protein mutant form:
- ABCC1 (PMID 18336795)

Adenosine Diphosphate analog results in decreased activity of protein:
- NT5E (PMID 18404487)

Interactions in context:
- estradiol-17 beta-glucuronide inhibits the reaction [Adenosine Diphosphate binds to ABCC1 protein] (PMID 18336795)
- estradiol-17 beta-glucuronide inhibits the reaction [Adenosine Diphosphate binds to ABCC1 protein mutant form] (PMID 18336795)
- Vanadates promotes the reaction [Adenosine Diphosphate binds to ABCC1 protein] (PMID 18336795)
- Aspirin inhibits the reaction [Adenosine Diphosphate results in decreased secretion of ALB protein] (PMID 17303692)
- APP protein mutant form results in increased abundance of Adenosine Diphosphate (PMID 39172838)
- PF-06840003 inhibits the reaction [APP protein mutant form results in increased abundance of Adenosine Diphosphate] (PMID 39172838)
- AXL protein results in decreased susceptibility to Adenosine Diphosphate (PMID 15733062)
- Clopidogrel inhibits the reaction [Adenosine Diphosphate results in increased expression of CD40LG protein] (PMID 11297035)
- Adenosine Diphosphate binds to and results in decreased activity of CFTR protein (PMID 15684079)
- P(1),P(5)-di(adenosine-5'-)pentaphosphate inhibits the reaction [Adenosine Diphosphate binds to and results in decreased activity of CFTR protein] (PMID 15684079)
- CYP2C19 gene affects the susceptibility to [Adenosine Diphosphate co-treated with Clopidogrel] (PMID 16772608)
- CYP2C19 gene SNP affects the reaction [Adenosine Diphosphate results in increased expression of SELP protein] (PMID 18394438)
- CYP2C19 gene SNP affects the susceptibility to [Adenosine Diphosphate co-treated with Arachidonic Acid] (PMID 18004210)
- DTYMK protein binds to [N1-(4-bis(pivaloyloxymethyl)phosphinylbuten-2-yl)thymine co-treated with Adenosine Diphosphate] (PMID 21128666)
- Adenosine Diphosphate inhibits the reaction [Cesium-137 results in increased expression of DUSP1 protein] (PMID 32941855)
- Anthraquinones analog inhibits the reaction [Adenosine Diphosphate promotes the reaction [Cesium-137 results in decreased expression of DUSP1 protein]] (PMID 32941855)
- Adenosine Diphosphate inhibits the reaction [Cesium-137 results in increased expression of DUSP6 protein] (PMID 32941855)
- Anthraquinones analog inhibits the reaction [Adenosine Diphosphate promotes the reaction [Cesium-137 results in decreased expression of DUSP6 protein]] (PMID 32941855)
- Benzoic Acid analog inhibits the reaction [Adenosine Diphosphate results in increased phosphorylation of EPHA4 protein] (PMID 22273509)
- F2 protein results in increased abundance of Adenosine Diphosphate (PMID 15342215)
- Quercetin inhibits the reaction [F2 protein results in increased abundance of Adenosine Diphosphate] (PMID 15342215)
- Resveratrol inhibits the reaction [F2 protein results in increased abundance of Adenosine Diphosphate] (PMID 15342215)
- Aspirin promotes the reaction [Adenosine Diphosphate results in increased secretion of FGA protein] (PMID 17303692)
- Aspirin inhibits the reaction [Adenosine Diphosphate results in decreased secretion of FGB protein] (PMID 17303692)
- Aspirin promotes the reaction [Adenosine Diphosphate results in increased secretion of FGG protein] (PMID 17303692)
- Adenosine Diphosphate inhibits the reaction [[GAPDH protein co-treated with NAD co-treated with Glyceraldehyde 3-Phosphate co-treated with Glutathione] results in increased reduction of sodium arsenite analog] (PMID 15788719)
- GAS6 protein results in increased susceptibility to Adenosine Diphosphate (PMID 15733062)
- Adenosine Diphosphate promotes the reaction [Cesium-137 results in increased expression of and affects the localization of H2AX protein modified form] (PMID 32941855)
- Anthraquinones analog inhibits the reaction [Adenosine Diphosphate promotes the reaction [Cesium-137 results in increased expression of and affects the localization of H2AX protein modified form]] (PMID 32941855)
- U 0126 inhibits the reaction [Adenosine Diphosphate promotes the reaction [Cesium-137 results in increased expression of and affects the localization of H2AX protein modified form]] (PMID 32941855)
- Adenosine Diphosphate binds to and affects the folding of HRAS protein (PMID 16388579)
- ITGA2 gene SNP affects the susceptibility to [Aspirin co-treated with Clopidogrel co-treated with Adenosine Diphosphate] (PMID 16214444)
- cangrelor inhibits the reaction [Adenosine Diphosphate analog results in increased expression of [ITGA2B protein binds to ITGB3 protein]] (PMID 18404433)
- N(6)-methyl-2'-deoxyadenosine 3',5'-diphosphate inhibits the reaction [Adenosine Diphosphate analog results in increased expression of [ITGA2B protein binds to ITGB3 protein]] (PMID 18404433)
- N(6)-methyl-2'-deoxyadenosine 3',5'-diphosphate promotes the reaction [cangrelor inhibits the reaction [Adenosine Diphosphate analog results in increased expression of [ITGA2B protein binds to ITGB3 protein]]] (PMID 18404433)
- Anthraquinones analog inhibits the reaction [Adenosine Diphosphate promotes the reaction [Cesium-137 results in increased phosphorylation of MAPK1 protein]] (PMID 32941855)
- Anthraquinones analog inhibits the reaction [Adenosine Diphosphate promotes the reaction [Cesium-137 results in increased phosphorylation of MAPK3 protein]] (PMID 32941855)
- Dicumarol inhibits the reaction [Adenosine Diphosphate results in increased phosphorylation of MAPK8 protein] (PMID 24466103)
- Dicumarol inhibits the reaction [Adenosine Diphosphate results in increased phosphorylation of MAPK9 protein] (PMID 24466103)
- MAPT protein mutant form results in increased abundance of Adenosine Diphosphate (PMID 39172838)
- PF-06840003 inhibits the reaction [MAPT protein mutant form results in increased abundance of Adenosine Diphosphate] (PMID 39172838)
- MERTK protein results in increased susceptibility to Adenosine Diphosphate (PMID 15733062)
- P2RY12 gene polymorphism affects the susceptibility to Adenosine Diphosphate (PMID 23849096)
- P2RY12 protein affects the reaction [Adenosine Diphosphate analog results in increased expression of SELP protein] (PMID 18404433)
- P2RY12 protein affects the susceptibility to Adenosine Diphosphate (PMID 11196645)
- Aspirin promotes the reaction [Adenosine Diphosphate results in increased secretion of PDGFB protein] (PMID 17303692)
- silidianin inhibits the reaction [Adenosine Diphosphate results in increased secretion of PF4 protein] (PMID 29439388)
- Silybin inhibits the reaction [Adenosine Diphosphate results in increased secretion of PF4 protein] (PMID 29439388)
- silychristin inhibits the reaction [Adenosine Diphosphate results in increased secretion of PF4 protein] (PMID 29439388)
- Adenosine Diphosphate inhibits the reaction [Resveratrol results in decreased activity of PFKM protein] (PMID 23454376)
- Adenosine Diphosphate binds to and affects the folding of PPP5C protein (PMID 23184943)
- cangrelor inhibits the reaction [Adenosine Diphosphate analog results in increased expression of SELP protein] (PMID 18404433)
- Heparin promotes the reaction [Adenosine Diphosphate affects the localization of SELP protein] (PMID 9740346)
- N(6)-methyl-2'-deoxyadenosine 3',5'-diphosphate inhibits the reaction [Adenosine Diphosphate analog results in increased expression of SELP protein] (PMID 18404433)
- N(6)-methyl-2'-deoxyadenosine 3',5'-diphosphate promotes the reaction [cangrelor inhibits the reaction [Adenosine Diphosphate analog results in increased expression of SELP protein]] (PMID 18404433)
- Quercetin inhibits the reaction [Adenosine Diphosphate results in increased expression of SELP protein] (PMID 23249183)
- Adenosine Diphosphate promotes the reaction [Cesium-137 results in increased expression of and affects the localization of TP53BP1 protein] (PMID 32941855)
- Anthraquinones analog inhibits the reaction [Adenosine Diphosphate promotes the reaction [Cesium-137 results in increased expression of and affects the localization of TP53BP1 protein]] (PMID 32941855)
- U 0126 inhibits the reaction [Adenosine Diphosphate promotes the reaction [Cesium-137 results in increased expression of and affects the localization of TP53BP1 protein]] (PMID 32941855)
- TYRO3 protein results in increased susceptibility to Adenosine Diphosphate (PMID 15733062)
- N-(oxo-5,6-dihydrophenanthridin-2-yl)-N,N-dimethylacetamide hydrochloride inhibits the reaction [Adenosine Diphosphate results in increased phosphorylation of VASP protein] (PMID 25329809)

Effects on cell and tissue processes:
- [sodium arsenite affects adenosine metabolic process] which results in increased abundance of Adenosine Diphosphate, in Hep G2 Cells (PMID 38734222)
- [Betaxolol affects ADP metabolic process] which results in increased abundance of Adenosine Diphosphate, in Cornea, Stromal Cells, Cells, Cultured (PMID 38325520)
- [bisphenol AF affects ADP metabolic process] which results in decreased abundance of Adenosine Diphosphate, in Hep G2 Cells (PMID 37094511)
- [[Plasticizers co-treated with Cosmetics co-treated with Flame Retardants co-treated with perfluorooctanoic acid co-treated with Phytoestrogens] affects ADP metabolic process] which affects the abundance of Adenosine Diphosphate, in MCF-7 Cells (PMID 33325755)
- [Niclosamide affects ATP metabolic process] which results in increased abundance of Adenosine Diphosphate, in Neurons, Cell Line, Transformed (PMID 36318118)
- [Niclosamide affects ATP metabolic process] which results in increased abundance of Adenosine Diphosphate, in Ovary, Cell Line, Tumor (PMID 36318118)
- [Niclosamide affects ATP metabolic process] which results in increased abundance of Adenosine Diphosphate, in Lung, Cell Line, Tumor (PMID 36318118)
- Adenosine Diphosphate promotes the reaction [Cesium-137 results in increased cellular response to gamma radiation], in Bronchi, Epithelial Cells, Cell Line, Transformed (PMID 32941855)
- Adenosine Diphosphate promotes the reaction [Cesium-137 results in increased cellular response to gamma radiation], in A549 Cells (PMID 32941855)
- [Adenosine Diphosphate results in increased expression of SELP protein] which results in increased exocytosis, in Blood Platelets (PMID 23249183)
- Quercetin inhibits the reaction [[Adenosine Diphosphate results in increased expression of SELP protein] which results in increased exocytosis], in Blood Platelets (PMID 23249183)
- 1-Methyl-3-isobutylxanthine inhibits the reaction [Adenosine Diphosphate results in increased manganese ion transmembrane transport], in Blood Platelets, Cells, Cultured (PMID 2125206)
- Adenosine Diphosphate results in increased manganese ion transmembrane transport, in Blood Platelets, Cells, Cultured (PMID 2125206)
- Colforsin inhibits the reaction [Adenosine Diphosphate results in increased manganese ion transmembrane transport], in Blood Platelets, Cells, Cultured (PMID 2125206)
- Adenosine Diphosphate inhibits the reaction [Cesium-137 results in increased mitotic G2 DNA damage checkpoint signaling], in Bronchi, Epithelial Cells, Cell Line, Transformed (PMID 32941855)
- Adenosine Diphosphate inhibits the reaction [Cesium-137 results in increased negative regulation of cell population proliferation], in Bronchi, Epithelial Cells, Cell Line, Transformed (PMID 32941855)
- Anthraquinones analog inhibits the reaction [Adenosine Diphosphate inhibits the reaction [Cesium-137 results in increased negative regulation of cell population proliferation]], in Bronchi, Epithelial Cells, Cell Line, Transformed (PMID 32941855)
- U 0126 inhibits the reaction [Adenosine Diphosphate inhibits the reaction [Cesium-137 results in increased negative regulation of cell population proliferation]], in Bronchi, Epithelial Cells, Cell Line, Transformed (PMID 32941855)
- [Methotrexate affects nucleotide metabolic process] which results in decreased abundance of Adenosine Diphosphate, in Breast, Cell Line, Tumor (PMID 34953855)
- [Pyrimethamine affects nucleotide metabolic process] which results in decreased abundance of Adenosine Diphosphate, in Breast, Cell Line, Tumor (PMID 34953855)
- 3',4'-dihydroxyflavonol inhibits the reaction [Adenosine Diphosphate results in increased platelet aggregation], in Blood Platelets (PMID 23249183)
- Adenosine Diphosphate results in increased platelet aggregation, in Blood Platelets (PMID 21732671, 23249183, 26482867)
- Adenosine Diphosphate results in increased platelet aggregation, in Plasma (PMID 16307468, 21475772)
- asoxime chloride inhibits the reaction [Adenosine Diphosphate results in increased platelet aggregation], in Plasma (PMID 16307468)
- HLo 7 inhibits the reaction [Adenosine Diphosphate results in increased platelet aggregation], in Plasma (PMID 16307468)
- mangiferin analog inhibits the reaction [Adenosine Diphosphate results in increased platelet aggregation], in Blood Platelets (PMID 21732671)
- mangiferin heptasulfate inhibits the reaction [Adenosine Diphosphate results in increased platelet aggregation], in Blood Platelets (PMID 21732671)
- Obidoxime Chloride inhibits the reaction [Adenosine Diphosphate results in increased platelet aggregation], in Plasma (PMID 16307468)
- persulfated 3,6-(O-glucopyranosyl)xanthone inhibits the reaction [Adenosine Diphosphate results in increased platelet aggregation], in Blood Platelets (PMID 21732671)
- Quercetin inhibits the reaction [Adenosine Diphosphate results in increased platelet aggregation], in Blood Platelets (PMID 23249183)
- silidianin inhibits the reaction [Adenosine Diphosphate results in increased platelet aggregation], in Blood Platelets (PMID 29439388)
- Silybin inhibits the reaction [Adenosine Diphosphate results in increased platelet aggregation], in Blood Platelets (PMID 29439388)
- silychristin inhibits the reaction [Adenosine Diphosphate results in increased platelet aggregation], in Blood Platelets (PMID 29439388)
- tablysin-15, Tabanus yao inhibits the reaction [Adenosine Diphosphate results in increased platelet aggregation], in Plasma (PMID 21475772)
- Adenosine Diphosphate results in increased platelet degranulation, in Blood Platelets, Cells, Cultured (PMID 22273509)
- [Adenosine Diphosphate results in increased platelet degranulation] which results in increased secretion of Adenosine Triphosphate, in Blood Platelets, Cells, Cultured (PMID 22273509)
- Benzoic Acid analog inhibits the reaction [Adenosine Diphosphate results in increased platelet degranulation], in Blood Platelets (PMID 22273509)
- Benzoic Acid analog inhibits the reaction [[Adenosine Diphosphate results in increased platelet degranulation] which results in increased secretion of Adenosine Triphosphate], in Blood Platelets (PMID 22273509)
- Adenosine Diphosphate results in increased positive regulation of double-strand break repair, in Bronchi, Epithelial Cells, Cell Line, Transformed, Chromosomes (PMID 32941855)
- [Adenosine Diphosphate results in increased positive regulation of double-strand break repair] inhibits the reaction [Cesium-137 results in increased expression of and affects the localization of H2AX protein modified form], in Bronchi, Epithelial Cells, Cell Line, Transformed, Chromosomes (PMID 32941855)
- [Adenosine Diphosphate results in increased positive regulation of double-strand break repair] inhibits the reaction [Cesium-137 results in increased expression of and affects the localization of TP53BP1 protein], in Bronchi, Epithelial Cells, Cell Line, Transformed, Chromosomes (PMID 32941855)
- Anthraquinones analog inhibits the reaction [Adenosine Diphosphate results in increased positive regulation of double-strand break repair], in Bronchi, Epithelial Cells, Cell Line, Transformed, Chromosomes (PMID 32941855)
- Anthraquinones analog inhibits the reaction [[Adenosine Diphosphate results in increased positive regulation of double-strand break repair] inhibits the reaction [Cesium-137 results in increased expression of and affects the localization of H2AX protein modified form]], in Bronchi, Epithelial Cells, Cell Line, Transformed, Chromosomes (PMID 32941855)
- Anthraquinones analog inhibits the reaction [[Adenosine Diphosphate results in increased positive regulation of double-strand break repair] inhibits the reaction [Cesium-137 results in increased expression of and affects the localization of TP53BP1 protein]], in Bronchi, Epithelial Cells, Cell Line, Transformed, Chromosomes (PMID 32941855)
- U 0126 inhibits the reaction [Adenosine Diphosphate results in increased positive regulation of double-strand break repair], in Bronchi, Epithelial Cells, Cell Line, Transformed, Chromosomes (PMID 32941855)
- U 0126 inhibits the reaction [[Adenosine Diphosphate results in increased positive regulation of double-strand break repair] inhibits the reaction [Cesium-137 results in increased expression of and affects the localization of H2AX protein modified form]], in Bronchi, Epithelial Cells, Cell Line, Transformed, Chromosomes (PMID 32941855)
- U 0126 inhibits the reaction [[Adenosine Diphosphate results in increased positive regulation of double-strand break repair] inhibits the reaction [Cesium-137 results in increased expression of and affects the localization of TP53BP1 protein]], in Bronchi, Epithelial Cells, Cell Line, Transformed, Chromosomes (PMID 32941855)
- Dicumarol inhibits the reaction [Adenosine Diphosphate results in decreased positive regulation of mitochondrial membrane potential], in Blood Platelets (PMID 24466103)
- Adenosine Diphosphate results in increased positive regulation of peptidyl-tyrosine phosphorylation, in Blood Platelets, Cells, Cultured (PMID 22273509)
- [Adenosine Diphosphate results in increased positive regulation of peptidyl-tyrosine phosphorylation] which results in increased phosphorylation of EGFR protein modified form, in Blood Platelets, Cells, Cultured (PMID 22273509)
- [Adenosine Diphosphate results in increased positive regulation of peptidyl-tyrosine phosphorylation] which results in increased phosphorylation of EPHA1 protein modified form, in Blood Platelets, Cells, Cultured (PMID 22273509)
- [Adenosine Diphosphate results in increased positive regulation of peptidyl-tyrosine phosphorylation] which results in increased phosphorylation of EPHA2 protein modified form, in Blood Platelets, Cells, Cultured (PMID 22273509)
- [Adenosine Diphosphate results in increased positive regulation of peptidyl-tyrosine phosphorylation] which results in increased phosphorylation of EPHA4 protein modified form, in Blood Platelets, Cells, Cultured (PMID 22273509)
- [Adenosine Diphosphate results in increased positive regulation of peptidyl-tyrosine phosphorylation] which results in increased phosphorylation of EPHA7 protein modified form, in Blood Platelets, Cells, Cultured (PMID 22273509)
- [Adenosine Diphosphate results in increased positive regulation of peptidyl-tyrosine phosphorylation] which results in increased phosphorylation of EPHB1 protein modified form, in Blood Platelets, Cells, Cultured (PMID 22273509)
- [Adenosine Diphosphate results in increased positive regulation of peptidyl-tyrosine phosphorylation] which results in increased phosphorylation of EPHB4 protein modified form, in Blood Platelets, Cells, Cultured (PMID 22273509)
- [Adenosine Diphosphate results in increased positive regulation of peptidyl-tyrosine phosphorylation] which results in increased phosphorylation of PTK2 protein modified form, in Blood Platelets, Cells, Cultured (PMID 22273509)
- [Adenosine Diphosphate results in increased positive regulation of peptidyl-tyrosine phosphorylation] which results in increased phosphorylation of PXN protein modified form, in Blood Platelets, Cells, Cultured (PMID 22273509)
- cangrelor inhibits the reaction [Adenosine Diphosphate results in increased positive regulation of peptidyl-tyrosine phosphorylation], in Blood Platelets, Cells, Cultured (PMID 22273509)
- cangrelor inhibits the reaction [[Adenosine Diphosphate results in increased positive regulation of peptidyl-tyrosine phosphorylation] which results in increased phosphorylation of EPHA4 protein modified form], in Blood Platelets, Cells, Cultured (PMID 22273509)
- cangrelor inhibits the reaction [[Adenosine Diphosphate results in increased positive regulation of peptidyl-tyrosine phosphorylation] which results in increased phosphorylation of EPHB1 protein modified form], in Blood Platelets, Cells, Cultured (PMID 22273509)
- Phosphoadenosine Phosphosulfate inhibits the reaction [Adenosine Diphosphate results in increased positive regulation of peptidyl-tyrosine phosphorylation], in Blood Platelets, Cells, Cultured (PMID 22273509)
- Phosphoadenosine Phosphosulfate inhibits the reaction [[Adenosine Diphosphate results in increased positive regulation of peptidyl-tyrosine phosphorylation] which results in increased phosphorylation of EPHA4 protein modified form], in Blood Platelets, Cells, Cultured (PMID 22273509)
- Phosphoadenosine Phosphosulfate inhibits the reaction [[Adenosine Diphosphate results in increased positive regulation of peptidyl-tyrosine phosphorylation] which results in increased phosphorylation of EPHB1 protein modified form], in Blood Platelets, Cells, Cultured (PMID 22273509)
- Adenosine Diphosphate results in increased positive regulation of platelet aggregation, in Blood Platelets (PMID 24466103)
- Adenosine Diphosphate results in increased positive regulation of platelet aggregation, in Blood Platelets, Cells, Cultured (PMID 22273509)
- Adenosine Diphosphate results in increased positive regulation of platelet aggregation, in Plasma (PMID 25329809, 30239061)
- Arsenic Trioxide inhibits the reaction [Adenosine Diphosphate results in increased positive regulation of platelet aggregation], in Blood Platelets (PMID 24466103)
- Benzoic Acid analog inhibits the reaction [Adenosine Diphosphate results in increased positive regulation of platelet aggregation], in Blood Platelets (PMID 22273509)
- N-(oxo-5,6-dihydrophenanthridin-2-yl)-N,N-dimethylacetamide hydrochloride inhibits the reaction [Adenosine Diphosphate results in increased positive regulation of platelet aggregation], in Plasma (PMID 25329809)
- Viper Venoms inhibits the reaction [Adenosine Diphosphate results in increased positive regulation of platelet aggregation], in Plasma (PMID 30239061)
- 1-Methyl-3-isobutylxanthine inhibits the reaction [Adenosine Diphosphate results in increased positive regulation of release of sequestered calcium ion into cytosol], in Blood Platelets, Cells, Cultured (PMID 2125206)
- Adenosine Diphosphate results in increased positive regulation of release of sequestered calcium ion into cytosol, in Blood Platelets, Cells, Cultured (PMID 2125206)
- Colforsin inhibits the reaction [Adenosine Diphosphate results in increased positive regulation of release of sequestered calcium ion into cytosol], in Blood Platelets, Cells, Cultured (PMID 2125206)
- Adenosine Diphosphate promotes the reaction [Cesium-137 results in increased positive regulation of response to DNA damage stimulus], in Bronchi, Epithelial Cells, Cell Line, Transformed, Chromosomes (PMID 32941855)
- Adenosine Diphosphate promotes the reaction [Cesium-137 results in increased positive regulation of response to DNA damage stimulus], in A549 Cells, Chromosomes (PMID 32941855)
- Adenosine Diphosphate promotes the reaction [[Cesium-137 results in increased positive regulation of response to DNA damage stimulus] which results in increased expression of and affects the localization of H2AX protein modified form], in Bronchi, Epithelial Cells, Cell Line, Transformed, Chromosomes (PMID 32941855)
- Adenosine Diphosphate promotes the reaction [[Cesium-137 results in increased positive regulation of response to DNA damage stimulus] which results in increased expression of and affects the localization of H2AX protein modified form], in A549 Cells, Chromosomes (PMID 32941855)
- Adenosine Diphosphate promotes the reaction [[Cesium-137 results in increased positive regulation of response to DNA damage stimulus] which results in increased expression of and affects the localization of TP53BP1 protein], in Bronchi, Epithelial Cells, Cell Line, Transformed, Chromosomes (PMID 32941855)
- Adenosine Diphosphate promotes the reaction [[Cesium-137 results in increased positive regulation of response to DNA damage stimulus] which results in increased expression of and affects the localization of TP53BP1 protein], in A549 Cells, Chromosomes (PMID 32941855)
- Adenosine Diphosphate promotes the reaction [[Cesium-137 results in increased positive regulation of response to DNA damage stimulus] which results in increased phosphorylation of MAPK1 protein], in Bronchi, Epithelial Cells, Cell Line, Transformed (PMID 32941855)
- Adenosine Diphosphate promotes the reaction [[Cesium-137 results in increased positive regulation of response to DNA damage stimulus] which results in increased phosphorylation of MAPK3 protein], in Bronchi, Epithelial Cells, Cell Line, Transformed (PMID 32941855)
- [Adenosine Diphosphate results in increased protein secretion by platelet] which results in increased secretion of PF4 protein, in Blood Platelets (PMID 29439388)
- silidianin inhibits the reaction [[Adenosine Diphosphate results in increased protein secretion by platelet] which results in increased secretion of PF4 protein], in Blood Platelets (PMID 29439388)
- Silybin inhibits the reaction [[Adenosine Diphosphate results in increased protein secretion by platelet] which results in increased secretion of PF4 protein], in Blood Platelets (PMID 29439388)
- silychristin inhibits the reaction [[Adenosine Diphosphate results in increased protein secretion by platelet] which results in increased secretion of PF4 protein], in Blood Platelets (PMID 29439388)
- [bufalin affects purine nucleotide metabolic process] which results in increased abundance of Adenosine Diphosphate, in A549 Cells (PMID 36924737)
- [Methotrexate affects purine nucleotide metabolic process] which results in decreased abundance of Adenosine Diphosphate, in Lymphocytes, Cell Line, Tumor (PMID 36531023)
- [Ribavirin affects purine nucleotide metabolic process] which results in decreased abundance of Adenosine Diphosphate, in Lung, Cell Line, Tumor (PMID 36529159)
- [Zoledronic Acid affects regulation of cellular metabolic process] which results in decreased abundance of Adenosine Diphosphate, in Kidney Tubules, Proximal, Epithelial Cells, Cell Line (PMID 28871336)
- Adenosine Diphosphate affects regulation of mitochondrial membrane potential, in Neurons, Cell Line, Tumor, Mitochondria (PMID 37482139)
- STF 083010 affects the reaction [Adenosine Diphosphate affects regulation of mitochondrial membrane potential], in Neurons, Cell Line, Tumor, Mitochondria (PMID 37482139)
